Candidate Homo sapiens genes, from OCR of the figure and alias matching: TIRAP, MAL, CD14, MYD88, IRAK1, TRAF6, TBK1, TRAF3, IRF3

Caption: Toll-like receptor (TLR) pathways deregulated in systemic sclerosis (SSc). Representation of TLR pathways and downstream mediators following TLR4 activation. Deregulated Reactome pathwyas in SSc, either upregulated (in green) or downregulated (in red) according to the Functional Analysis of Individual Microarray Expression (FAIME) method. TLR pathways are consistently upregulated in SSc (top). Downstream deregulated pathways include Toll/IL-1 receptor (TIR) domain-adapter MyD88-related signalling; MyD88-independent signalling; TIR-domain-containing adapter-inducing interferon-beta (TRIF) signalling; interferon regulatory factor 3 (IRF3) activation following interaction of TRIF with noncanonical kinase TBK1; activation of the nuclear factor-κB (NF-κB) by the downstream mediators of MyD88, tumour necrosis factor receptor-associated factor 6 (TRAF6) or via the transforming growth factor (TGF)-β-activated kinase (TAK1); activation of the inflammasome by MyD88-dependent mechanisms; activation of the inflammasome NLRP3 (Cryopyrin); induction of apoptosis by inflammasomes; production of interleukin-1 (IL-1) by inflammasomes and IL-1 signalling (R-HSA-9020702, R-HSA-446652); downregulation of the negative feedback pathway constituted by phosphoinositide 3-kinases (PI3K) and its downstream target serine serin/threonine kinase Akt (PKB) (R-HSA-109704).
Paper: Genome-wide whole blood transcriptome profiling in a large European cohort of systemic sclerosis patients. Lorenzo Beretta, et al. Ann Rheum Dis. 2020 Sep;79(9):1218-1226. PMC7456554, F3
Pathway figure: Toll-like receptor (TLR) pathways deregulated in systemic sclerosis (SSc)
